Cobalt
Canis lupus familiaris, Comparative Toxicogenomics Database, MeSH D003035

Cobalt results in decreased expression of protein:
- VIP (PMID 3711722)
